zinc protoporphyrin (part 1 of 2)
Rattus norvegicus, Comparative Toxicogenomics Database, MeSH C017803

Zinc protoporphyrin results in increased expression of mRNA:
- Cxcl1, Cxcl2, Ifng, Il1b, Il6 (PMID 25780291)

Zinc protoporphyrin results in decreased expression of protein:
- Inpp5d, Irak3, Tollip (PMID 25780291)
- Hmox1 (PMID 12352873)
- Hmox2 (PMID 25824035)

Zinc protoporphyrin affects the expression of:
- Mmp2, Tgfb1, Timp1 (PMID 23704825)

Zinc protoporphyrin affects the expression of mRNA:
- Hmox1, Nfe2l2 (PMID 23704825)

Zinc protoporphyrin affects the expression of protein:
- Hmox1, Nfe2l2 (PMID 23704825)

Zinc protoporphyrin results in decreased activity of protein:
- Hmox1 (PMID 18006204)
- Hmox2 (PMID 21448202)

Zinc protoporphyrin results in increased expression of protein:
- Hmox1 (PMID 25824035)
- Tgfb1 (PMID 21163135)

Zinc protoporphyrin results in increased cleavage of protein:
- CASP (PMID 21295052)

Zinc protoporphyrin results in decreased expression of mRNA:
- Hmox1 (PMID 21253390)

Zinc protoporphyrin results in decreased secretion of protein:
- Tgfb1 (PMID 23525258)

Interactions in context:
- zinc protoporphyrin inhibits the reaction [ADIPOQ protein inhibits the reaction [Lipopolysaccharides results in increased expression of TNF mRNA]] (PMID 20052772)
- zinc protoporphyrin inhibits the reaction [olprinone results in increased activity of AKT1 protein] (PMID 19387321)
- zinc protoporphyrin affects the reaction [BACH1 protein affects the reaction [Doxorubicin results in decreased expression of NFE2L2 mRNA]] (PMID 38573338)
- zinc protoporphyrin affects the reaction [BACH1 protein affects the reaction [Doxorubicin results in decreased expression of NFE2L2 protein]] (PMID 38573338)
- zinc protoporphyrin affects the reaction [BACH1 protein affects the reaction [Doxorubicin results in increased expression of PTGS2 mRNA]] (PMID 38573338)
- zinc protoporphyrin affects the reaction [BACH1 protein affects the reaction [Doxorubicin results in increased expression of PTGS2 protein]] (PMID 38573338)
- zinc protoporphyrin inhibits the reaction [Tadalafil inhibits the reaction [Cisplatin results in increased expression of BAX mRNA]] (PMID 32621855)
- zinc protoporphyrin inhibits the reaction [Tadalafil inhibits the reaction [Cisplatin results in decreased expression of BCL2 protein]] (PMID 32621855)
- zinc protoporphyrin inhibits the reaction [cobaltiprotoporphyrin results in increased expression of BCL2L1 protein] (PMID 20357190)
- zinc protoporphyrin inhibits the reaction [15-deoxyprostaglandin J2 results in decreased expression of BGLAP mRNA] (PMID 20020468)
- zinc protoporphyrin inhibits the reaction [Hemin results in decreased expression of BGLAP mRNA] (PMID 20020468)
- zinc protoporphyrin inhibits the reaction [monophosphoryl lipid A results in increased expression of CALCA mRNA] (PMID 11738242)
- zinc protoporphyrin inhibits the reaction [cobaltiprotoporphyrin results in decreased expression of CASP3 protein] (PMID 20357190)
- zinc protoporphyrin inhibits the reaction [[IFNG protein co-treated with IL1B protein] results in increased cleavage of CASP3 protein] (PMID 21295052)
- zinc protoporphyrin inhibits the reaction [Tadalafil inhibits the reaction [Cisplatin results in increased expression of CASP3 mRNA]] (PMID 32621855)
- zinc protoporphyrin promotes the reaction [[[[Oxygen deficiency co-treated with Blood Glucose deficiency] co-treated with [Oxygen co-treated with Blood Glucose]] co-treated with Ethanol] results in increased cleavage of CASP3 protein] (PMID 26747958)
- zinc protoporphyrin promotes the reaction [[[Oxygen deficiency co-treated with Blood Glucose deficiency] co-treated with [Oxygen co-treated with Blood Glucose]] results in increased cleavage of CASP3 protein] (PMID 26747958)
- zinc protoporphyrin inhibits the reaction [Tadalafil inhibits the reaction [Cisplatin results in decreased expression of CAT protein]] (PMID 32621855)
- zinc protoporphyrin inhibits the reaction [cobaltiprotoporphyrin results in decreased expression of CCL2 protein] (PMID 20357190)
- zinc protoporphyrin promotes the reaction [Indomethacin results in increased expression of CCL2 mRNA] (PMID 23892052)
- [[[[Oxygen deficiency co-treated with Blood Glucose deficiency] co-treated with [Oxygen co-treated with Blood Glucose]] co-treated with Ethanol] co-treated with zinc protoporphyrin] results in increased expression of CYP1A1 protein (PMID 26747958)
- [[[[Oxygen deficiency co-treated with Blood Glucose deficiency] co-treated with [Oxygen co-treated with Blood Glucose]] co-treated with Ethanol] co-treated with zinc protoporphyrin] results in increased expression of CYP1A2 protein (PMID 26747958)
- [[[[Oxygen deficiency co-treated with Blood Glucose deficiency] co-treated with [Oxygen co-treated with Blood Glucose]] co-treated with Ethanol] co-treated with zinc protoporphyrin] results in increased expression of CYP2B1 protein (PMID 26747958)
- [[[[Oxygen deficiency co-treated with Blood Glucose deficiency] co-treated with [Oxygen co-treated with Blood Glucose]] co-treated with Ethanol] co-treated with zinc protoporphyrin] results in increased expression of CYP2E1 mRNA (PMID 26747958)
- [[[[Oxygen deficiency co-treated with Blood Glucose deficiency] co-treated with [Oxygen co-treated with Blood Glucose]] co-treated with Ethanol] co-treated with zinc protoporphyrin] results in increased expression of CYP2E1 protein (PMID 26747958)
- zinc protoporphyrin promotes the reaction [[[Oxygen deficiency co-treated with Blood Glucose deficiency] co-treated with [Oxygen co-treated with Blood Glucose]] results in increased expression of CYP2E1 mRNA] (PMID 26747958)
- zinc protoporphyrin promotes the reaction [[[Oxygen deficiency co-treated with Blood Glucose deficiency] co-treated with [Oxygen co-treated with Blood Glucose]] results in increased expression of CYP2E1 protein] (PMID 26747958)
- zinc protoporphyrin promotes the reaction [[[[Oxygen deficiency co-treated with Blood Glucose deficiency] co-treated with [Oxygen co-treated with Blood Glucose]] co-treated with Ethanol] results in increased expression of DDIT3 protein] (PMID 26747958)
- zinc protoporphyrin promotes the reaction [[[Oxygen deficiency co-treated with Blood Glucose deficiency] co-treated with [Oxygen co-treated with Blood Glucose]] results in increased expression of DDIT3 protein] (PMID 26747958)
- zinc protoporphyrin promotes the reaction [[[[Oxygen deficiency co-treated with Blood Glucose deficiency] co-treated with [Oxygen co-treated with Blood Glucose]] co-treated with Ethanol] results in increased phosphorylation of EIF2AK3 protein] (PMID 26747958)
- zinc protoporphyrin promotes the reaction [[[Oxygen deficiency co-treated with Blood Glucose deficiency] co-treated with [Oxygen co-treated with Blood Glucose]] results in increased phosphorylation of EIF2AK3 protein] (PMID 26747958)
- zinc protoporphyrin inhibits the reaction [Resveratrol inhibits the reaction [Ammonia results in decreased activity of GLUL protein]] (PMID 26318273)
- zinc protoporphyrin inhibits the reaction [Resveratrol results in increased activity of GLUL protein] (PMID 26318273)
- zinc protoporphyrin inhibits the reaction [Cadmium results in decreased expression of GPX4 protein] (PMID 39025289)
- zinc protoporphyrin inhibits the reaction [5-chloro-2-(5-chlorothiophene-2-sulfonylamino)-N-(4-(morpholine-4-sulfonyl)phenyl)benzamide inhibits the reaction [Heme deficiency results in decreased activity of [GUCY1A1 protein binds to GUCY1B1 protein]]] (PMID 19466990)
- zinc protoporphyrin inhibits the reaction [BAY 58-2667 inhibits the reaction [Heme deficiency results in decreased activity of [GUCY1A1 protein binds to GUCY1B1 protein]]] (PMID 19466990)
- zinc protoporphyrin inhibits the reaction [BAY 58-2667 binds to GUCY1B1 protein] (PMID 19466990)
- zinc protoporphyrin inhibits the reaction [Cadmium results in increased expression of HAVCR1 protein] (PMID 39025289)
- zinc protoporphyrin promotes the reaction [lead acetate results in increased expression of HMGB1 mRNA] (PMID 29447957)
- Hemin inhibits the reaction [zinc protoporphyrin inhibits the reaction [Lipopolysaccharides results in increased expression of HMOX1 mRNA]] (PMID 27830717)
- Hemin inhibits the reaction [zinc protoporphyrin inhibits the reaction [Lipopolysaccharides results in increased expression of HMOX1 protein]] (PMID 27830717)
- [[[[Oxygen deficiency co-treated with Blood Glucose deficiency] co-treated with [Oxygen co-treated with Blood Glucose]] co-treated with Ethanol] co-treated with zinc protoporphyrin] results in increased expression of HMOX1 mRNA (PMID 26747958)
- [[[Oxygen deficiency co-treated with Blood Glucose deficiency] co-treated with [Oxygen co-treated with Blood Glucose]] co-treated with zinc protoporphyrin] results in increased expression of HMOX1 mRNA (PMID 26747958)
- zinc protoporphyrin inhibits the reaction [Cadmium results in increased expression of HMOX1 protein] (PMID 39025289)
- zinc protoporphyrin inhibits the reaction [cobaltiprotoporphyrin inhibits the reaction [Glucose results in decreased activity of HMOX1 protein]] (PMID 24810525)
- zinc protoporphyrin inhibits the reaction [cobaltiprotoporphyrin promotes the reaction [Glucose results in increased expression of HMOX1 protein]] (PMID 24810525)
- zinc protoporphyrin inhibits the reaction [cobaltiprotoporphyrin results in increased expression of HMOX1 mRNA] (PMID 20056245)
- zinc protoporphyrin inhibits the reaction [cobaltiprotoporphyrin results in increased expression of HMOX1 protein] (PMID 12352873, 20056245, 20357190)
- zinc protoporphyrin inhibits the reaction [Hemin promotes the reaction [Lipopolysaccharides results in increased expression of HMOX1 mRNA]] (PMID 27830717)
- zinc protoporphyrin inhibits the reaction [Hemin promotes the reaction [Lipopolysaccharides results in increased expression of HMOX1 protein]] (PMID 27830717)
- zinc protoporphyrin inhibits the reaction [Hemin results in increased expression of HMOX1 protein] (PMID 25824035)
- zinc protoporphyrin inhibits the reaction [HMOX1 protein results in increased abundance of Superoxides] (PMID 18073186)
- zinc protoporphyrin inhibits the reaction [[IFNG protein co-treated with IL1B protein] results in increased expression of HMOX1 protein] (PMID 21295052)
- zinc protoporphyrin inhibits the reaction [lead acetate results in increased expression of HMOX1 mRNA] (PMID 29447957)
- zinc protoporphyrin inhibits the reaction [Lipopolysaccharides results in increased expression of HMOX1 mRNA] (PMID 27830717)
- zinc protoporphyrin inhibits the reaction [Lipopolysaccharides results in increased expression of HMOX1 protein] (PMID 27830717)
- zinc protoporphyrin inhibits the reaction [olprinone results in increased activity of HMOX1 protein] (PMID 19387321)
- zinc protoporphyrin inhibits the reaction [[[Oxygen deficiency co-treated with Blood Glucose deficiency] co-treated with [Oxygen co-treated with Blood Glucose]] results in increased expression of HMOX1 protein] (PMID 26747958)
- zinc protoporphyrin inhibits the reaction [perflexane promotes the reaction [lipopolysaccharide, Escherichia coli O111 B4 results in increased expression of and results in increased activity of HMOX1 protein]] (PMID 20360627)
- zinc protoporphyrin inhibits the reaction [Propofol inhibits the reaction [Glucose results in decreased activity of HMOX1 protein]] (PMID 24810525)
- zinc protoporphyrin inhibits the reaction [Propofol promotes the reaction [Glucose results in increased expression of HMOX1 protein]] (PMID 24810525)
- zinc protoporphyrin inhibits the reaction [Sildenafil Citrate results in increased expression of HMOX1 mRNA] (PMID 17627722)
- zinc protoporphyrin inhibits the reaction [Sildenafil Citrate results in increased expression of HMOX1 protein] (PMID 17627722)
- zinc protoporphyrin inhibits the reaction [Tadalafil promotes the reaction [Cisplatin results in increased expression of HMOX1 protein]] (PMID 32621855)
- zinc protoporphyrin inhibits the reaction [Trinitrobenzenesulfonic Acid results in increased activity of HMOX1 protein] (PMID 17292349)
- [zinc protoporphyrin results in decreased activity of HMOX1 protein] inhibits the reaction [chrysin inhibits the reaction [tert-Butylhydroperoxide results in increased chemical synthesis of Reactive Oxygen Species]] (PMID 22864849)
- [zinc protoporphyrin results in decreased activity of HMOX1 protein] inhibits the reaction [Resveratrol results in increased abundance of Glutathione] (PMID 23691207)
- [zinc protoporphyrin results in decreased activity of HMOX1 protein] which results in decreased susceptibility to Resveratrol (PMID 23691207)
- zinc protoporphyrin promotes the reaction [Indomethacin results in increased expression of ICAM1 mRNA] (PMID 23892052)
- zinc protoporphyrin inhibits the reaction [cobaltiprotoporphyrin results in increased expression of IL10 mRNA] (PMID 20056245)
- zinc protoporphyrin inhibits the reaction [cobaltiprotoporphyrin results in increased expression of IL10 protein] (PMID 20056245)
- zinc protoporphyrin inhibits the reaction [perflexane inhibits the reaction [lipopolysaccharide, Escherichia coli O111 B4 results in decreased expression of IL10 protein]] (PMID 20360627)
- zinc protoporphyrin promotes the reaction [Indomethacin results in increased expression of IL1B mRNA] (PMID 23892052)
- zinc protoporphyrin promotes the reaction [IRAK1 protein binds to MYD88 protein] (PMID 25780291)
- zinc protoporphyrin inhibits the reaction [Cadmium results in increased expression of LCN2 protein] (PMID 39025289)
- Hemin inhibits the reaction [zinc protoporphyrin promotes the reaction [Lipopolysaccharides results in decreased expression of MFN1 mRNA]] (PMID 27830717)
- Hemin inhibits the reaction [zinc protoporphyrin promotes the reaction [Lipopolysaccharides results in decreased expression of MFN1 protein]] (PMID 27830717)
- zinc protoporphyrin inhibits the reaction [Hemin inhibits the reaction [Lipopolysaccharides results in decreased expression of MFN1 mRNA]] (PMID 27830717)
- zinc protoporphyrin inhibits the reaction [Hemin inhibits the reaction [Lipopolysaccharides results in decreased expression of MFN1 protein]] (PMID 27830717)
- zinc protoporphyrin promotes the reaction [Lipopolysaccharides results in decreased expression of MFN1 mRNA] (PMID 27830717)
- zinc protoporphyrin promotes the reaction [Lipopolysaccharides results in decreased expression of MFN1 protein] (PMID 27830717)
- zinc protoporphyrin inhibits the reaction [perflexane inhibits the reaction [lipopolysaccharide, Escherichia coli O111 B4 results in increased activity of MPO protein]] (PMID 20360627)
- zinc protoporphyrin promotes the reaction [Indomethacin results in increased activity of MPO protein] (PMID 23892052)
- zinc protoporphyrin promotes the reaction [Trinitrobenzenesulfonic Acid results in increased activity of MPO protein] (PMID 17292349)
- zinc protoporphyrin promotes the reaction [TLR2 protein binds to MYD88 protein] (PMID 25780291)
- zinc protoporphyrin promotes the reaction [TLR4 protein binds to MYD88 protein] (PMID 25780291)
- zinc protoporphyrin promotes the reaction [TRAF6 protein binds to MYD88 protein] (PMID 25780291)
- zinc protoporphyrin inhibits the reaction [Hemin results in increased expression of NFE2L2 protein] (PMID 25824035)
- [Sildenafil Citrate co-treated with zinc protoporphyrin] results in increased expression of NOS1 mRNA (PMID 17627722)
- [[[[Oxygen deficiency co-treated with Blood Glucose deficiency] co-treated with [Oxygen co-treated with Blood Glucose]] co-treated with Ethanol] co-treated with zinc protoporphyrin] results in increased expression of NOS2 mRNA (PMID 26747958)
- [[[[Oxygen deficiency co-treated with Blood Glucose deficiency] co-treated with [Oxygen co-treated with Blood Glucose]] co-treated with Ethanol] co-treated with zinc protoporphyrin] results in increased expression of NOS2 protein (PMID 26747958)
- zinc protoporphyrin inhibits the reaction [cobaltiprotoporphyrin results in decreased expression of NOS2 protein] (PMID 20357190)
- zinc protoporphyrin inhibits the reaction [Tadalafil inhibits the reaction [Cisplatin results in increased expression of NOS2 mRNA]] (PMID 32621855)
- zinc protoporphyrin inhibits the reaction [tricarbonyldichlororuthenium (II) dimer inhibits the reaction [Ethanol results in increased expression of NOS2 mRNA]] (PMID 26460608)
- zinc protoporphyrin promotes the reaction [[[Oxygen deficiency co-treated with Blood Glucose deficiency] co-treated with [Oxygen co-treated with Blood Glucose]] results in increased expression of NOS2 mRNA] (PMID 26747958)
- zinc protoporphyrin promotes the reaction [[[Oxygen deficiency co-treated with Blood Glucose deficiency] co-treated with [Oxygen co-treated with Blood Glucose]] results in increased expression of NOS2 protein] (PMID 26747958)
- zinc protoporphyrin inhibits the reaction [Cadmium results in increased expression of PTGS2 protein] (PMID 39025289)
- zinc protoporphyrin inhibits the reaction [cobaltiprotoporphyrin results in decreased expression of RELA protein] (PMID 20357190)
- zinc protoporphyrin inhibits the reaction [cobaltiprotoporphyrin inhibits the reaction [Glucose results in decreased phosphorylation of STAT3 protein]] (PMID 24810525)
- zinc protoporphyrin inhibits the reaction [Propofol inhibits the reaction [Glucose results in decreased phosphorylation of STAT3 protein]] (PMID 24810525)
- [[[[Oxygen deficiency co-treated with Blood Glucose deficiency] co-treated with [Oxygen co-treated with Blood Glucose]] co-treated with Ethanol] co-treated with zinc protoporphyrin] results in increased expression of TNF mRNA (PMID 26747958)
- [[[[Oxygen deficiency co-treated with Blood Glucose deficiency] co-treated with [Oxygen co-treated with Blood Glucose]] co-treated with Ethanol] co-treated with zinc protoporphyrin] results in increased expression of TNF protein (PMID 26747958)
- zinc protoporphyrin inhibits the reaction [naringenin results in decreased activity of TNF protein] (PMID 22709785)
- zinc protoporphyrin inhibits the reaction [perflexane inhibits the reaction [lipopolysaccharide, Escherichia coli O111 B4 results in increased expression of TNF protein]] (PMID 20360627)
- zinc protoporphyrin inhibits the reaction [Tadalafil inhibits the reaction [Cisplatin results in increased expression of TNF protein]] (PMID 32621855)
- zinc protoporphyrin promotes the reaction [[[Oxygen deficiency co-treated with Blood Glucose deficiency] co-treated with [Oxygen co-treated with Blood Glucose]] results in increased expression of TNF mRNA] (PMID 26747958)
- zinc protoporphyrin promotes the reaction [[[Oxygen deficiency co-treated with Blood Glucose deficiency] co-treated with [Oxygen co-treated with Blood Glucose]] results in increased expression of TNF protein] (PMID 26747958)
- zinc protoporphyrin inhibits the reaction [cobaltiprotoporphyrin results in decreased expression of TP53 protein] (PMID 20357190)
- zinc protoporphyrin promotes the reaction [Indomethacin results in increased expression of VCAM1 mRNA] (PMID 23892052)
